BioModels BIOMD0000000109: Haberichter2007_cellcycle

Organism: Mammalia
Publication: PMID 17299420
Annotated as: GO:0051318, KEGG hsa04110

This model is according to the paper A systems biology dynamical model of mammalian G1 cell cycle progression. Supplementary Figure 2A has been reproduced by the MathSBML and CellDesigner. All the data of this model are from the set 2 of Supplementary talbe2.





Publication: A systems biology dynamical model of mammalian G1 cell cycle progression. | Haberichter T, Mädge B, Christopher RA, Yoshioka N, Dhiman A, Miller R, Gendelman R, Aksenov SV, Khalil IG, Dowdy SF | Molecular Systems Biology , 0/ 2007 , Volume 3 , pages: 84 , PubMed ID: 17299420 | Gene Network Sciences Inc., Cambridge, MA 02141, USA. | The current dogma of G(1) cell-cycle progression relies on growth factor-induced increase of cyclin D:Cdk4/6 complex activity to partially inactivate pRb by phosphorylation and to sequester p27(Kip1)-triggering activation of cyclin E:Cdk2 complexes that further inactivate pRb. pRb oscillates between an active, hypophosphorylated form associated with E2F transcription factors in early G(1) phase and an inactive, hyperphosphorylated form in late G(1), S and G(2)/M phases. However, under constant growth factor stimulation, cells show constitutively active cyclin D:Cdk4/6 throughout the cell cycle and thereby exclude cyclin D:Cdk4/6 inactivation of pRb. To address this paradox, we developed a mathematical model of G(1) progression using physiological expression and activity profiles from synchronized cells exposed to constant growth factors and included a metabolically responsive, activating modifier of cyclin E:Cdk2. Our mathematical model accurately simulates G(1) progression, recapitulates observations from targeted gene deletion studies and serves as a foundation for development of therapeutics targeting G(1) cell-cycle progression.

Compartments: cell (size 1) GO:0005623

Species
- APCC: initial 24582.9; GO:0005680; UniProt Q9UJX6 ANAPC2
- APCCYCdk1Y00YCdk1Y01YInt: initial 104.388; UniProt Q9UJX6 ANAPC2; UniProt P06493 CDK1; InterPro IPR015453
- APCCYCdk1Y10YCdk1Y11YInt: initial 0; UniProt P06493 CDK1; UniProt Q9UJX6 ANAPC2; InterPro IPR015453
- APCCYCdk2Y000YCdk2Y002YInt: initial 52.8191; UniProt P24941 CDK2; UniProt Q9UJX6 ANAPC2; InterPro IPR015453
- APCCYCdk2Y010YCdk2Y012YInt: initial 0; UniProt Q9UJX6 ANAPC2; UniProt P24941 CDK2; InterPro IPR015453
- APCCYCdk2Y100YCdk2Y102YInt: initial 90.5091; UniProt Q9UJX6 ANAPC2; UniProt P24941 CDK2; InterPro IPR015453; InterPro IPR015456
- APCCYCdk2Y110YCdk2Y112YInt: initial 0; UniProt Q9UJX6 ANAPC2; UniProt P24941 CDK2; InterPro IPR015453; InterPro IPR015456
- APCCYCyclinAYInt: initial 8.79462; UniProt Q9UJX6 ANAPC2; InterPro IPR015453
- APCCYEmi1: initial 5160.61; UniProt Q9UJX6 ANAPC2; UniProt Q9UKT4 FBXO5
- Cdk1Y00: initial 98550.6; UniProt P06493 CDK1
- Cdk1Y01: initial 1345.01; UniProt P06493 CDK1; InterPro IPR015453
- Cdk1Y10: initial 0; UniProt P06493 CDK1
- Cdk1Y11: initial 0; UniProt P06493 CDK1; InterPro IPR015453
- Cdk1Y11YpRbY10YpRbY20YInt: initial 0; UniProt P06493 CDK1; UniProt P06400 RB1; InterPro IPR015453
- Cdk1Y11YpRbY11YpRbY21YInt: initial 0; UniProt P06493 CDK1; UniProt P06400 RB1; InterPro IPR015453; InterPro IPR015633
- Cdk2Y000: initial 33942; UniProt P24941 CDK2
- Cdk2Y001: initial 2176.46; UniProt P24941 CDK2; UniProt P24864 CCNE1
- Cdk2Y002: initial 680.557; UniProt P24941 CDK2
- Cdk2Y010: initial 0; UniProt P24941 CDK2
- Cdk2Y011: initial 0; UniProt P24941 CDK2; UniProt P24864 CCNE1
- Cdk2Y011YpRbY10YpRbY20YInt: initial 0; UniProt P24864 CCNE1; UniProt P24941 CDK2; UniProt P06400 RB1
- Cdk2Y011YpRbY11YpRbY21YInt: initial 0; UniProt P24864 CCNE1; UniProt P24941 CDK2; UniProt P06400 RB1; InterPro IPR015633
- Cdk2Y012: initial 0; UniProt P24941 CDK2; InterPro IPR015453
- Cdk2Y012YpRbY10YpRbY20YInt: initial 0; UniProt P24941 CDK2; UniProt P06400 RB1; InterPro IPR015453
- Cdk2Y012YpRbY11YpRbY21YInt: initial 0; UniProt P24941 CDK2; UniProt P06400 RB1; InterPro IPR015453; InterPro IPR015633
- Cdk2Y100: initial 58162; UniProt P24941 CDK2; InterPro IPR015456
- Cdk2Y101: initial 3729.51; UniProt P24941 CDK2; UniProt P24864 CCNE1; InterPro IPR015456
- Cdk2Y102: initial 1166.18; UniProt P24941 CDK2; InterPro IPR015456; InterPro IPR015453
- Cdk2Y110: initial 0; UniProt P24941 CDK2; InterPro IPR015456
- Cdk2Y111: initial 0; UniProt P24941 CDK2; UniProt P24864 CCNE1; InterPro IPR015456
- Cdk2Y112: initial 0; UniProt P24941 CDK2; InterPro IPR015456; InterPro IPR015453
- Cdk4Y00: initial 46551.9; UniProt P30285 Cdk4
- Cdk4Y01: initial 6547.64; UniProt P30285 Cdk4; UniProt Q5SCB5 CycD
- Cdk4Y01YpRbY00YpRbY10YInt: initial 0; UniProt P30285 Cdk4; UniProt Q5SCB5 CycD; UniProt P06400 RB1
- Cdk4Y01YpRbY01YpRbY11YInt: initial 0; UniProt P30285 Cdk4; UniProt Q5SCB5 CycD; UniProt P06400 RB1; InterPro IPR015633
- Cdk4Y10: initial 41117.2; UniProt P30285 Cdk4; InterPro IPR015456
- Cdk4Y11: initial 5783.23; UniProt P30285 Cdk4; UniProt Q5SCB5 CycD; InterPro IPR015456
- CyclinA: initial 113.316; InterPro IPR015453
- CyclinD: initial 14753.7; UniProt Q5SCB5 CycD
- CyclinE: initial 191.985; UniProt P24864 CCNE1
- E2F: initial 546.211; InterPro IPR015633
- Emi1: initial 248.046; UniProt Q9UKT4 FBXO5
- p27: initial 14150.9; InterPro IPR015456
- pRbY00: initial 30000; UniProt P06400 RB1
- pRbY01: initial 0; GO:0035189
- pRbY10: initial 28583.4; UniProt P06400 RB1
- pRbY11: initial 1416.59; UniProt P06400 RB1; GO:0035189
- pRbY20: initial 0; UniProt P06400 RB1
- pRbY21: initial 0; UniProt P06400 RB1; GO:0035189
- totalYCyclinYD
- totalYCyclinYE
- totalYCyclinYA
- totalYp27
- hypophosphorylatedYpRb
- hyperphosphorylatedYpRb
- totalYEmi1
- activeYCdk2

Reactions
1. rxnY001: (nothing) => CyclinD
   rate = ksYCyclinD * X
   GO:0009058
2. rxnY002: CyclinD => (nothing)
   rate = kdYCyclinD * CyclinD * X
   GO:0044257
3. rxnY003: Cdk4Y01 => Cdk4Y00
   rate = kdYCyclinD * Cdk4Y01 * X
   GO:0043241
4. rxnY004: Cdk4Y11 => Cdk4Y10
   rate = kdYCyclinD * Cdk4Y11 * X
   GO:0043241
5. rxnY005: (nothing) => p27
   rate = ksYp27 * X
   GO:0009058
6. rxnY006: p27 => (nothing)
   rate = kdYp27 * p27 * X
   GO:0044257
7. rxnY007: Cdk4Y10 => Cdk4Y00
   rate = kdYp27 * Cdk4Y10 * X
   GO:0043241
8. rxnY008: Cdk4Y11 => Cdk4Y01
   rate = kdYp27 * Cdk4Y11 * X
   GO:0043241
9. rxnY009: Cdk2Y100 => Cdk2Y000
   rate = kdYp27 * Cdk2Y100 * X
   GO:0043241
10. rxnY010: Cdk2Y101 => Cdk2Y001
   rate = kdYp27 * Cdk2Y101 * X
   GO:0043241
11. rxnY011: Cdk2Y102 => Cdk2Y002
   rate = kdYp27 * Cdk2Y102 * X
   GO:0043241
12. rxnY012: Cdk2Y110 => Cdk2Y010
   rate = kdYp27 * Cdk2Y110 * X
   GO:0043241
13. rxnY013: Cdk2Y111 => Cdk2Y011
   rate = kd1Yp27 * Cdk2Y111 * X
   GO:0043241
14. rxnY014: Cdk2Y112 => Cdk2Y012
   rate = kdYp27 * Cdk2Y112 * X
   GO:0043241
15. rxnY015: (nothing) => CyclinE
   rate = ksYCyclinE * X
   GO:0006412
16. rxnY016: CyclinE => (nothing)
   rate = kdYCyclinE * CyclinE * X
   GO:0044257
17. rxnY017: Cdk2Y001 => Cdk2Y000
   rate = kdYCyclinE * Cdk2Y001 * X
   GO:0043241
18. rxnY018: Cdk2Y101 => Cdk2Y100
   rate = kdYCyclinE * Cdk2Y101 * X
   GO:0043241
19. rxnY019: Cdk2Y011 => Cdk2Y010
   rate = kdYCyclinE * Cdk2Y011 * X
   GO:0043241
20. rxnY020: Cdk2Y111 => Cdk2Y110
   rate = kdYCyclinE * Cdk2Y111 * X
   GO:0043241
21. rxnY021: (nothing) => CyclinA
   rate = ksYCyclinA * X
   GO:0006412
22. rxnY022: CyclinA => (nothing)
   rate = kdYCyclinA * CyclinA * X
   GO:0044257
23. rxnY023: Cdk1Y01 => Cdk1Y00
   rate = kdYCyclinA * Cdk1Y01 * X
   GO:0043241
24. rxnY024: Cdk1Y11 => Cdk1Y10
   rate = kdYCyclinA * Cdk1Y11 * X
   GO:0043241
25. rxnY025: Cdk2Y002 => Cdk2Y000
   rate = kdYCyclinA * Cdk2Y002 * X
   GO:0043241
26. rxnY026: Cdk2Y102 => Cdk2Y100
   rate = kdYCyclinA * Cdk2Y102 * X
   GO:0043241
27. rxnY027: Cdk2Y012 => Cdk2Y010
   rate = kdYCyclinA * Cdk2Y012 * X
   GO:0043241
28. rxnY028: Cdk2Y112 => Cdk2Y110
   rate = kdYCyclinA * Cdk2Y112 * X
   GO:0043241
29. rxnY029: (nothing) => E2F
   rate = ksYE2F * X
   GO:0006412
30. rxnY030: E2F => (nothing)
   rate = kd0YE2F * E2F * X
   GO:0044257
31. rxnY031: pRbY01 => pRbY00
   rate = kdYE2F * pRbY01 * X
   GO:0043241
32. rxnY032: pRbY11 => pRbY10
   rate = kdYE2F * pRbY11 * X
   GO:0043241
33. rxnY033: pRbY21 => pRbY20
   rate = kdYE2F * pRbY21 * X
   GO:0043241
34. rxnY034: (nothing) => Emi1
   rate = ksYEmi1 * X
   GO:0006412
35. rxnY035: Emi1 => (nothing)
   rate = kdYEmi1 * Emi1 * X
   GO:0044257
36. rxnY036: APCCYEmi1 => APCC
   rate = kdYEmi1 * APCCYEmi1 * X
   GO:0043241
37. rxnY037: Cdk4Y00 + CyclinD => Cdk4Y01
   rate = kbYCyclinDYYCdk4 * Cdk4Y00 * CyclinD * X
   GO:0045737, GO:0006461
38. rxnY038: Cdk4Y01 => Cdk4Y00 + CyclinD
   rate = kuYCyclinDYYCdk4 * Cdk4Y01 * X
   GO:0043241
39. rxnY039: Cdk4Y10 + CyclinD => Cdk4Y11
   rate = kbYCyclinDYYCdk4 * Cdk4Y10 * CyclinD * X
   GO:0045737, GO:0006461
40. rxnY040: Cdk4Y11 => Cdk4Y10 + CyclinD
   rate = kuYCyclinDYYCdk4 * Cdk4Y11 * X
   GO:0043241
41. rxnY041: Cdk4Y00 + p27 => Cdk4Y10
   rate = kbYp27YYCdk4 * Cdk4Y00 * p27 * X
   GO:0004861, GO:0006461
42. rxnY042: Cdk4Y10 => Cdk4Y00 + p27
   rate = kuYp27YYCdk4 * Cdk4Y10 * X
   GO:0043241
43. rxnY043: Cdk4Y01 + p27 => Cdk4Y11
   rate = kbYp27YYCdk4 * Cdk4Y01 * p27 * X
   GO:0004861, GO:0006461
44. rxnY044: Cdk4Y11 => Cdk4Y01 + p27
   rate = kuYp27YYCdk4 * Cdk4Y11 * X
   GO:0043241
45. rxnY045: Cdk2Y000 + p27 => Cdk2Y100
   rate = kbYp27YYCdk2 * Cdk2Y000 * p27 * X
   GO:0004861, GO:0006461
46. rxnY046: Cdk2Y100 => Cdk2Y000 + p27
   rate = kuYp27YYCdk2 * Cdk2Y100 * X
   GO:0043241
47. rxnY047: Cdk2Y001 + p27 => Cdk2Y101
   rate = kbYp27YYCdk2 * Cdk2Y001 * p27 * X
   GO:0004861, GO:0006461
48. rxnY048: Cdk2Y101 => Cdk2Y001 + p27
   rate = kuYp27YYCdk2 * Cdk2Y101 * X
   GO:0043241
49. rxnY049: Cdk2Y002 + p27 => Cdk2Y102
   rate = kbYp27YYCdk2 * Cdk2Y002 * p27 * X
   GO:0006461, GO:0004861
50. rxnY050: Cdk2Y102 => Cdk2Y002 + p27
   rate = kuYp27YYCdk2 * Cdk2Y102 * X
   GO:0043241
51. rxnY051: Cdk2Y010 + p27 => Cdk2Y110
   rate = kbYp27YYCdk2 * Cdk2Y010 * p27 * X
   GO:0004861, GO:0006461
52. rxnY052: Cdk2Y110 => Cdk2Y010 + p27
   rate = kuYp27YYCdk2 * Cdk2Y110 * X
   GO:0043241
53. rxnY053: Cdk2Y011 + p27 => Cdk2Y111
   rate = kbYp27YYCdk2 * Cdk2Y011 * p27 * X
   GO:0006461, GO:0004861
54. rxnY054: Cdk2Y111 => Cdk2Y011 + p27
   rate = kuYp27YYCdk2 * Cdk2Y111 * X
   GO:0043241
55. rxnY055: Cdk2Y012 + p27 => Cdk2Y112
   rate = kbYp27YYCdk2 * Cdk2Y012 * p27 * X
   GO:0006461, GO:0004861
56. rxnY056: Cdk2Y112 => Cdk2Y012 + p27
   rate = kuYp27YYCdk2 * Cdk2Y112 * X
   GO:0043241
57. rxnY057: Cdk2Y000 => Cdk2Y010
   rate = kYact * Cdk2Y000 * X
   GO:0032147
58. rxnY058: Cdk2Y100 => Cdk2Y110
   rate = kYact * Cdk2Y100 * X
   GO:0032147
59. rxnY059: Cdk2Y001 => Cdk2Y011
   rate = kYact * Cdk2Y001 * X
   GO:0032147
60. rxnY060: Cdk2Y101 => Cdk2Y111
   rate = kYact * Cdk2Y101 * X
   GO:0032147
61. rxnY061: Cdk2Y002 => Cdk2Y012
   rate = kYact * Cdk2Y002 * X
   GO:0032147
62. rxnY062: Cdk2Y102 => Cdk2Y112
   rate = kYact * Cdk2Y102 * X
   GO:0032147
63. rxnY063: Cdk2Y000 + CyclinE => Cdk2Y001
   rate = kbYCyclinEYYCdk2 * Cdk2Y000 * CyclinE * X
   GO:0006461, GO:0045737
64. rxnY064: Cdk2Y001 => Cdk2Y000 + CyclinE
   rate = kuYCyclinEYYCdk2 * Cdk2Y001 * X
   GO:0043241
65. rxnY065: Cdk2Y100 + CyclinE => Cdk2Y101
   rate = kbYCyclinEYYCdk2 * Cdk2Y100 * CyclinE * X
   GO:0045737, GO:0006461
66. rxnY066: Cdk2Y101 => Cdk2Y100 + CyclinE
   rate = kuYCyclinEYYCdk2 * Cdk2Y101 * X
   GO:0043241
67. rxnY067: Cdk2Y010 + CyclinE => Cdk2Y011
   rate = kbYCyclinEYYCdk2 * Cdk2Y010 * CyclinE * X
   GO:0006461, GO:0045737
68. rxnY068: Cdk2Y011 => Cdk2Y010 + CyclinE
   rate = kuYCyclinEYYCdk2 * Cdk2Y011 * X
   GO:0043241
69. rxnY069: Cdk2Y110 + CyclinE => Cdk2Y111
   rate = kbYCyclinEYYCdk2 * Cdk2Y110 * CyclinE * X
   GO:0045737, GO:0006461
70. rxnY070: Cdk2Y111 => Cdk2Y110 + CyclinE
   rate = kuYCyclinEYYCdk2 * Cdk2Y111 * X
   GO:0043241
71. rxnY071: Cdk2Y000 + CyclinA => Cdk2Y002
   rate = kbYCyclinAYYCdk2 * Cdk2Y000 * CyclinA * X
   GO:0045737, GO:0006461
72. rxnY072: Cdk2Y002 => Cdk2Y000 + CyclinA
   rate = kuYCyclinAYYCdk2 * Cdk2Y002 * X
   GO:0043241
73. rxnY073: Cdk2Y100 + CyclinA => Cdk2Y102
   rate = kbYCyclinAYYCdk2 * Cdk2Y100 * CyclinA * X
   GO:0045737, GO:0006461
74. rxnY074: Cdk2Y102 => Cdk2Y100 + CyclinA
   rate = X * kuYCyclinAYYCdk2 * Cdk2Y102
   GO:0043241
75. rxnY075: Cdk2Y010 + CyclinA => Cdk2Y012
   rate = X * kbYCyclinAYYCdk2 * Cdk2Y010 * CyclinA
   GO:0045737, GO:0006461
76. rxnY076: Cdk2Y012 => Cdk2Y010 + CyclinA
   rate = X * kuYCyclinAYYCdk2 * Cdk2Y012
   GO:0043241
77. rxnY077: Cdk2Y110 + CyclinA => Cdk2Y112
   rate = X * kbYCyclinAYYCdk2 * Cdk2Y110 * CyclinA
   GO:0006461, GO:0045737
78. rxnY078: Cdk2Y112 => Cdk2Y110 + CyclinA
   rate = X * kuYCyclinAYYCdk2 * Cdk2Y112
   GO:0043241
79. rxnY079: Cdk1Y00 => Cdk1Y10
   rate = X * kYact * Cdk1Y00
   GO:0043241, GO:0032147
80. rxnY080: Cdk1Y01 => Cdk1Y11
   rate = X * kYact * Cdk1Y01
   GO:0043241, GO:0032147
81. rxnY081: Cdk1Y00 + CyclinA => Cdk1Y01
   rate = X * kbYCyclinAYYCdk1 * Cdk1Y00 * CyclinA
   GO:0006461, GO:0045737
82. rxnY082: Cdk1Y01 => Cdk1Y00 + CyclinA
   rate = X * kuYCyclinAYYCdk1 * Cdk1Y01
   GO:0043241
83. rxnY083: Cdk1Y10 + CyclinA => Cdk1Y11
   rate = X * kbYCyclinAYYCdk1 * Cdk1Y10 * CyclinA
   GO:0006461, GO:0045737
84. rxnY084: Cdk1Y11 => Cdk1Y10 + CyclinA
   rate = X * kuYCyclinAYYCdk1 * Cdk1Y11
   GO:0043241
85. rxnY085: pRbY00 + Cdk4Y01 => Cdk4Y01YpRbY00YpRbY10YInt
   rate = X * kbYD4YYpRb * pRbY00 * Cdk4Y01
   GO:0006461
86. rxnY086: Cdk4Y01YpRbY00YpRbY10YInt => pRbY00 + Cdk4Y01
   rate = X * kuYD4YYpRb * Cdk4Y01YpRbY00YpRbY10YInt
   GO:0043241
87. rxnY087: Cdk4Y01YpRbY00YpRbY10YInt => pRbY10 + Cdk4Y01
   rate = X * kupYD4YYpRb * Cdk4Y01YpRbY00YpRbY10YInt
   GO:0043241
88. rxnY088: pRbY01 + Cdk4Y01 => Cdk4Y01YpRbY01YpRbY11YInt
   rate = X * kbYD4YYpRb * pRbY01 * Cdk4Y01
   GO:0006461
89. rxnY089: Cdk4Y01YpRbY01YpRbY11YInt => pRbY01 + Cdk4Y01
   rate = X * kuYD4YYpRb * Cdk4Y01YpRbY01YpRbY11YInt
   GO:0043241
90. rxnY090: Cdk4Y01YpRbY01YpRbY11YInt => pRbY11 + Cdk4Y01
   rate = X * kupYD4YYpRb * Cdk4Y01YpRbY01YpRbY11YInt
   GO:0043241
91. rxnY091: pRbY10 + Cdk2Y011 => Cdk2Y011YpRbY10YpRbY20YInt
   rate = X * kbYE2YYpRb * pRbY10 * Cdk2Y011
   GO:0006461
92. rxnY092: Cdk2Y011YpRbY10YpRbY20YInt => pRbY10 + Cdk2Y011
   rate = X * kuYE2YYpRb * Cdk2Y011YpRbY10YpRbY20YInt
   GO:0043241
93. rxnY093: Cdk2Y011YpRbY10YpRbY20YInt => pRbY20 + Cdk2Y011
   rate = X * kupYE2YYpRb * Cdk2Y011YpRbY10YpRbY20YInt
   GO:0043241
94. rxnY094: pRbY11 + Cdk2Y011 => Cdk2Y011YpRbY11YpRbY21YInt
   rate = X * kbYE2YYpRb * pRbY11 * Cdk2Y011
   GO:0006461
95. rxnY095: Cdk2Y011YpRbY11YpRbY21YInt => pRbY11 + Cdk2Y011
   rate = X * kuYE2YYpRb * Cdk2Y011YpRbY11YpRbY21YInt
   GO:0043241
96. rxnY096: Cdk2Y011YpRbY11YpRbY21YInt => pRbY21 + Cdk2Y011
   rate = X * kupYE2YYpRb * Cdk2Y011YpRbY11YpRbY21YInt
   GO:0043241
97. rxnY097: pRbY10 + Cdk2Y012 => Cdk2Y012YpRbY10YpRbY20YInt
   rate = X * kbYA2YYpRb * pRbY10 * Cdk2Y012
   GO:0006461
98. rxnY098: Cdk2Y012YpRbY10YpRbY20YInt => pRbY10 + Cdk2Y012
   rate = X * kuYA2YYpRb * Cdk2Y012YpRbY10YpRbY20YInt
   GO:0043241
99. rxnY099: Cdk2Y012YpRbY10YpRbY20YInt => pRbY20 + Cdk2Y012
   rate = X * kupYA2YYpRb * Cdk2Y012YpRbY10YpRbY20YInt
   GO:0043241
100. rxnY100: pRbY11 + Cdk2Y012 => Cdk2Y012YpRbY11YpRbY21YInt
   rate = X * kbYA2YYpRb * pRbY11 * Cdk2Y012
   GO:0006461
101. rxnY101: Cdk2Y012YpRbY11YpRbY21YInt => pRbY11 + Cdk2Y012
   rate = X * kuYA2YYpRb * Cdk2Y012YpRbY11YpRbY21YInt
   GO:0043241
102. rxnY102: Cdk2Y012YpRbY11YpRbY21YInt => pRbY21 + Cdk2Y012
   rate = X * kupYA2YYpRb * Cdk2Y012YpRbY11YpRbY21YInt
   GO:0043241
103. rxnY103: pRbY10 + Cdk1Y11 => Cdk1Y11YpRbY10YpRbY20YInt
   rate = X * kbYA1YYpRb * pRbY10 * Cdk1Y11
   GO:0006461
104. rxnY104: Cdk1Y11YpRbY10YpRbY20YInt => pRbY10 + Cdk1Y11
   rate = X * kuYA1YYpRb * Cdk1Y11YpRbY10YpRbY20YInt
   GO:0043241
105. rxnY105: Cdk1Y11YpRbY10YpRbY20YInt => pRbY20 + Cdk1Y11
   rate = X * kupYA1YYpRb * Cdk1Y11YpRbY10YpRbY20YInt
   GO:0043241
106. rxnY106: pRbY11 + Cdk1Y11 => Cdk1Y11YpRbY11YpRbY21YInt
   modifier: pRbY10 (raises the rate)
   rate = X * kbYA1YYpRb * pRbY10 * Cdk1Y11
107. rxnY107: Cdk1Y11YpRbY11YpRbY21YInt => pRbY11 + Cdk1Y11
   rate = X * kuYA1YYpRb * Cdk1Y11YpRbY11YpRbY21YInt
   GO:0043241
108. rxnY108: Cdk1Y11YpRbY11YpRbY21YInt => pRbY21 + Cdk1Y11
   rate = X * kupYA1YYpRb * Cdk1Y11YpRbY11YpRbY21YInt
   GO:0043241
109. rxnY109: pRbY20 => pRbY00
   rate = X * ktYpRbYYDephos * pRbY20
   GO:0016311
110. rxnY110: pRbY21 => pRbY01
   rate = X * ktYpRbYYDephos * pRbY21
   GO:0016311
111. rxnY111: pRbY00 + E2F => pRbY01
   rate = X * kbYE2FYYpRb * pRbY00 * E2F
   GO:0006461
112. rxnY112: pRbY01 => pRbY00 + E2F
   rate = X * kuYE2FYYpRb * pRbY01
   GO:0043241
113. rxnY113: pRbY10 + E2F => pRbY11
   rate = X * kbYE2FYYpRb * pRbY10 * E2F
   GO:0006461
114. rxnY114: pRbY11 => pRbY10 + E2F
   rate = X * kuYE2FYYpRb * pRbY11
   GO:0043241
115. rxnY115: pRbY21 => pRbY20 + E2F
   rate = X * kuYE2FYYpRb * pRbY21
   GO:0043241
116. rxnY116: APCC + Emi1 => APCCYEmi1
   rate = X * kbYEmi1YYAPCC * APCC * Emi1
   GO:0006461
117. rxnY117: APCCYEmi1 => APCC + Emi1
   rate = X * kuYEmi1YYAPCC * APCCYEmi1
   GO:0043241
118. rxnY118: CyclinA + APCC => APCCYCyclinAYInt
   rate = X * kbYAPCCYYCyclinA * CyclinA * APCC
   GO:0005515
119. rxnY119: APCCYCyclinAYInt => CyclinA + APCC
   rate = X * kuYAPCCYYCyclinA * APCCYCyclinAYInt
   GO:0043241
120. rxnY120: APCCYCyclinAYInt => APCC
   rate = X * kudYAPCCYYCyclinA * APCCYCyclinAYInt
   GO:0043241
121. rxnY121: Cdk2Y002 + APCC => APCCYCdk2Y000YCdk2Y002YInt
   rate = X * kbYAPCCYYCyclinA * Cdk2Y002 * APCC
   GO:0006461
122. rxnY122: APCCYCdk2Y000YCdk2Y002YInt => Cdk2Y002 + APCC
   rate = X * kuYAPCCYYCyclinA * APCCYCdk2Y000YCdk2Y002YInt
   GO:0043241
123. rxnY123: APCCYCdk2Y000YCdk2Y002YInt => Cdk2Y000 + APCC
   rate = X * kudYAPCCYYCyclinA * APCCYCdk2Y000YCdk2Y002YInt
   GO:0043241
124. rxnY124: Cdk2Y102 + APCC => APCCYCdk2Y100YCdk2Y102YInt
   rate = X * kbYAPCCYYCyclinA * Cdk2Y102 * APCC
   GO:0006461
125. rxnY125: APCCYCdk2Y100YCdk2Y102YInt => Cdk2Y102 + APCC
   rate = X * kuYAPCCYYCyclinA * APCCYCdk2Y100YCdk2Y102YInt
   GO:0043241
126. rxnY126: APCCYCdk2Y100YCdk2Y102YInt => Cdk2Y100 + APCC
   rate = X * kudYAPCCYYCyclinA * APCCYCdk2Y100YCdk2Y102YInt
   GO:0043241
127. rxnY127: Cdk2Y012 + APCC => APCCYCdk2Y010YCdk2Y012YInt
   modifier: Cdk2Y102 (raises the rate)
   rate = X * kbYAPCCYYCyclinA * Cdk2Y102 * APCC
128. rxnY128: APCCYCdk2Y010YCdk2Y012YInt => Cdk2Y012 + APCC
   rate = X * kuYAPCCYYCyclinA * APCCYCdk2Y010YCdk2Y012YInt
   GO:0043241
129. rxnY129: APCCYCdk2Y010YCdk2Y012YInt => Cdk2Y010 + APCC
   rate = X * kudYAPCCYYCyclinA * APCCYCdk2Y010YCdk2Y012YInt
   GO:0043241
130. rxnY130: Cdk2Y112 + APCC => APCCYCdk2Y110YCdk2Y112YInt
   rate = X * kbYAPCCYYCyclinA * Cdk2Y112 * APCC
   GO:0006461
131. rxnY131: APCCYCdk2Y110YCdk2Y112YInt => Cdk2Y112 + APCC
   rate = X * kuYAPCCYYCyclinA * APCCYCdk2Y110YCdk2Y112YInt
   GO:0043241
132. rxnY132: APCCYCdk2Y110YCdk2Y112YInt => Cdk2Y110 + APCC
   rate = X * kudYAPCCYYCyclinA * APCCYCdk2Y110YCdk2Y112YInt
   GO:0043241
133. rxnY133: Cdk1Y01 + APCC => APCCYCdk1Y00YCdk1Y01YInt
   rate = X * kbYAPCCYYCyclinA * Cdk1Y01 * APCC
   GO:0005515
134. rxnY134: APCCYCdk1Y00YCdk1Y01YInt + APCC => Cdk1Y01
   rate = X * kuYAPCCYYCyclinA * APCCYCdk1Y00YCdk1Y01YInt
   GO:0005515
135. rxnY135: APCCYCdk1Y00YCdk1Y01YInt => Cdk1Y00 + APCC
   rate = X * kudYAPCCYYCyclinA * APCCYCdk1Y00YCdk1Y01YInt
   GO:0043241
136. rxnY136: Cdk1Y11 + APCC => APCCYCdk1Y10YCdk1Y11YInt
   rate = X * kbYAPCCYYCyclinA * Cdk1Y11 * APCC
   GO:0006461
137. rxnY137: APCCYCdk1Y10YCdk1Y11YInt + APCC => Cdk1Y11
   rate = X * kuYAPCCYYCyclinA * APCCYCdk1Y10YCdk1Y11YInt
138. rxnY138: APCCYCdk1Y10YCdk1Y11YInt => Cdk1Y10 + APCC
   rate = X * kudYAPCCYYCyclinA * APCCYCdk1Y10YCdk1Y11YInt
   GO:0043241

Rules and equations
- totalYCyclinYD = CyclinD + Cdk4Y01 + Cdk4Y11
- totalYCyclinYE = CyclinE + Cdk2Y001 + Cdk2Y011 + Cdk2Y101 + Cdk2Y111
- totalYCyclinYA = CyclinA + Cdk1Y01 + Cdk1Y11 + Cdk2Y002 + Cdk2Y012 + Cdk2Y102 + Cdk2Y112
- totalYp27 = p27 + Cdk4Y10 + Cdk4Y11 + Cdk2Y100 + Cdk2Y101 + Cdk2Y102 + Cdk2Y110 + Cdk2Y111 + Cdk2Y112
- hypophosphorylatedYpRb = pRbY10 + pRbY11
- hyperphosphorylatedYpRb = pRbY20 + pRbY21
- activeYCdk2 = Cdk2Y011 + Cdk2Y012
- totalYEmi1 = Emi1 + APCCYEmi1
- ksYCyclinE = ks0YCyclinE + ks1YCyclinE * E2F / (ksMYCyclinE + E2F)
- ksYCyclinA = ks0YCyclinA + ks1YCyclinA * E2F / (ksMYCyclinA + E2F)
- ksYEmi1 = ks0YEmi1 + ks1YEmi1 * E2F / (ksMYEmi1 + E2F)
- ksYE2F = ks0YE2F + ks1YE2F * E2F / (ksMYE2F + E2F)

Parameters
kYact = 0; ksYCyclinD = 1354.23; ksYp27 = 195.472; kdYp27 = 0.001575; kd1Yp27 = 0.071149; ks0YCyclinE = 254.074; ks1YCyclinE = 980.611; ksMYCyclinE = 9992.65; ks0YCyclinA = 499.944; ks1YCyclinA = 8000; ksMYCyclinA = 4064.38; ks0YE2F = 6.92709
ks1YE2F = 65.4428; ksMYE2F = 9818.78; kdYE2F = 0.006465; kd0YE2F = 0.002229; ks0YEmi1 = 2.00474; ks1YEmi1 = 1788.52; ksMYEmi1 = 9608.16; kdYEmi1 = 0.018158; kbYCyclinDYYCdk4 = 1.43e-06; kbYp27YYCdk4 = 6.34e-06; kbYp27YYCdk2 = 1.23e-05; k1Yact = 0.01075
timeYModifier = 240.064; kbYCyclinEYYCdk2 = 5.01e-05; kbYCyclinAYYCdk2 = 9.52e-05; kbYCyclinAYYCdk1 = 6.48e-05; kbYD4YYpRb = 3.15e-05; kupYD4YYpRb = 1.69466; kbYE2YYpRb = 5.74e-05; kupYE2YYpRb = 4.78271; kbYA2YYpRb = 6.25e-05; kupYA2YYpRb = 0.200091; kbYA1YYpRb = 6.73e-05; kupYA1YYpRb = 0.202132
ktYpRbYYDephos = 0.023194; kbYE2FYYpRb = 9.66e-06; kbYEmi1YYAPCC = 0.0001; kbYAPCCYYCyclinA = 1.61e-05; kudYAPCCYYCyclinA = 4.99955; kdYCyclinD = 0.05; kdYCyclinE = 0.05; kdYCyclinA = 0.05; kuYCyclinDYYCdk4 = 0.1; kuYp27YYCdk4 = 0.1; kuYCyclinEYYCdk2 = 0.1; kuYp27YYCdk2 = 0.1
kuYCyclinAYYCdk2 = 0.1; kuYCyclinAYYCdk1 = 0.1; kuYD4YYpRb = 0.1; kuYE2YYpRb = 0.1; kuYA2YYpRb = 0.1; kuYA1YYpRb = 0.1; kuYE2FYYpRb = 0.1; kuYEmi1YYAPCC = 0.1; kuYAPCCYYCyclinA = 0.1

Events
- modifier activation: when time > 240.064, set kYact = k1Yact